# Serine-aspartate repeat-containing protein G (gene SDRG, UniProt Q9KI13, HMDBP12149)

Organism: Staphylococcus epidermidis
Specific function: Binds to the N-terminus of the B beta-chain of human fibrinogen and thereby interferes with thrombin cleavage and release of fibrinopeptide B, thus interfering with fibrin clot formation. This may hinder host defense against microbial infections.
Domains: Big_8 (PF17961), Gram_pos_anchor (PF00746), SdrD_B (PF17210), SdrG_C_C (PF10425), YSIRK_signal (PF04650)

## Associated metabolites
Fibrinopeptide B; Fibrin

## Gene Ontology
Biological process: cell adhesion; pathogenesis
Cellular component: extracellular region; cell wall
Molecular function: metal ion binding

## References
PMID 10878118, PMID 11371571, PMID 14567919